Crosstalk Between Regulatory Non-Coding RNAs and Nuclear Factor Kappa B in Hepatocellular Carcinoma
The Crosstalk Between Regulatory Non-Coding RNAs and Nuclear Factor Kappa B in Hepatocellular Carcinoma. Yina Zhang, et al. Front Oncol. 2021;11:775250. PMC8602059, F1

Schematic representation for the role of regulatory ncRNAs in NF-κB signaling pathway in HCC. Many miRNAs and lncRNAs are aberrantly expressed in HCC and they can promote or restrain the expression of HCC-associated genes by modulating certain components of NF-κB signaling pathway and/or the activity of NF-κB.

Candidate Homo sapiens genes, from OCR of the figure and alias matching: TRADD, TRAF2, TRAF5, OTUD7B, TNIP2, CYLD, CASC2, NKILA, MYD88, TRAF6, TAB2, TAB3, TAB1, LINC00665, VCP, NEAT1, SNHG16, PDIA3P1, LTBR, TRAF3, RELB, MIR520E
